MIBiG BGC0000669: marneral

Organism: Arabidopsis thaliana (NCBI taxon 3702)
Biosynthetic class: terpene, Triterpene (synthases MRN1)
Locus: NC_003076.8, positions 17023646-17058245. Evidence linking the locus to the compound: Heterologous expression; Gene expression correlated with compound production
Annotation: completeness complete, quality questionable.

Compounds
marneral: C30H50O, 426.3862 Da; SMILES C[C@@H]1CCC(=C(C)C)[C@H]([C@]1(C)CC/C=C(\C)/CC/C=C(\C)/CCC=C(C)C)CCC=O; database ids pubchem:25001002

Genes, in cluster order
CYP705A12 (AT5G42580, NP_199072.1; 499 aa, - strand): cytochrome P450, family 705, subfamily A, polypeptide 12. role: tailoring; domains p450
CYP71A16 (AT5G42590, NP_199073.1; 497 aa, - strand): cytochrome P450 71A16. role: tailoring (shown by other in vivo study); domains p450
AT5G42591 (35 aa, + strand): hypothetical protein. unknown protein; Has 30201 Blast hits to 17322 proteins in 780 species: Archae - 12; Bacteria - 1396; Metazoa - 17338; Fungi - 3422; Plants - 5037; Viruses - 0; Other Eukaryotes - 2996 (source: NCBI BLink).
MRN1 (AT5G42600, NP_199074.1; 761 aa, + strand): marneral synthase. role: scaffold biosynthesis (shown by other in vivo study); domains terpene_cyclase

References: PMID 21876149, PMID 22882494